Pathway figure: Insulin effects on endothelial cells
Paper: New insights into insulin action and resistance in the vasculature. Camila Manrique, et al. Ann N Y Acad Sci. ;1311(1):138-150. PMC3989838, F1
Text mining of the figure suggests these Homo sapiens genes: IGF1R, AR, MTOR, TET1
Text mining of the figure suggests these Mus musculus genes: Igf1r, Ar, Mtor, Tet1

Caption: Insulin effects on endothelial cells. Under normal conditions, stimulation of IR results in activation of the PI3K–Akt pathway, eNOS phosphorylation, and vasodilation. Insulin resistance induced by RAAS activation and excess nutrients causes increased serine phosphorylation of insulin receptor substrate and metabolic signaling with uninhibited activation of mitogenic and growth pathways. Aldo, aldosterone; Ang II, angiotensin II; AT1R, angiotensin II type 1 receptor; eNOS, endothelial NO synthase; ET-1,endothelin-1; IGF1-R, insulin-like growth factor-1 receptor; IR, insulin receptor; mTOR, mammalian target of rapamycin; MR, mineralocorticoid receptor; MAPK, mitogen activated protein kinase; NO, nitric oxide; PI3K, phosphatidylinositol 3-kinase; p, phosphorylation; Akt, protein kinase B; Ser, serine; Ser K, serine kinase; thr, threonine; Tyr, tyrosine.
